MNXR139296: reaction in the MetaNetX namespace

Reaction: Reduced acceptor (MNXM1102419) + D-erythro-neopterin (MNXM737038) = 7,8-dihydroneopterin (MNXM1371237) + Acceptor (MNXM8975)
Not balanced or not checked.
Compounds:
- Reduced acceptor (MNXM1102419; keggC:C00030)
- D-erythro-neopterin (MNXM737038; chebi:49771), C9H11N5O4, charge 0, SMILES NC1=NC2=NC=C([C@H](O)[C@H](O)CO)N=C2C(=O)N1
- 7,8-dihydroneopterin (MNXM1371237; chebi:17001), C9H13N5O4, charge 0, SMILES NC1=NC2=C(N=C([C@H](O)[C@H](O)CO)CN2)C(=O)N1
- Acceptor (MNXM8975; keggC:C00028)

The same reaction in each source database:
- KEGG R04622: 7,8-Dihydroneopterin + Acceptor <=> Neopterin + Reduced acceptor
